Reaction: AH2 (MNXM1102421) + palmitoyl-[acyl-carrier protein] (MNXM728536) + O2 (MNXM735438) = A (MNXM35) + palmitoleoyl-[acyl-carrier protein] (MNXM997) + 2 H2O (WATER)
Not balanced or not checked.
Compounds:
- AH2 (MNXM1102421; seedM:cpd11610)
- palmitoyl-[acyl-carrier protein] (MNXM728536; chebi:5697), C16H31OS*, charge 0, SMILES [*]SC(=O)CCCCCCCCCCCCCCC
- O2 (MNXM735438; chebi:15379), O2, charge 0, SMILES O=O
- A (MNXM35; chebi:13193), H4*, charge 0, SMILES [H][*]([H])([H])[H]
- palmitoleoyl-[acyl-carrier protein] (MNXM997; chebi:76518), C16H29OS*, charge 0, SMILES [*]SC(=O)CCCCCCC/C=C\CCCCCC
- H2O (WATER; mnx:WATER), H2O, charge 0, SMILES [H]O[H]

The same reaction in each source database:
- ModelSEED: O2 + hexadecanoyl-acp + AH2 = 2 H2O + A + hexadecenoyl-[acyl-carrier protein]

Names: R08161; stearoyl-[acyl-carrier-protein] 9-desaturase
EC numbers: 1.14.19.2 (stearoyl-[acyl-carrier-protein] 9-desaturase)
Source identifiers: ModelSEED rxn12017
MetaNetX MNXR151608
